MNXR135576: reaction in the MetaNetX namespace

Reaction: 7,7',9,9'-tetra-cis-lycopene (MNXM1094326) + 2 H2 (MNXM1108018) = 9,9'-di-cis-zeta-carotene (MNXM2796)
Mass and charge balanced.
Compounds:
- 7,7',9,9'-tetra-cis-lycopene (MNXM1094326; chebi:62466), C40H56, charge 0, SMILES CC(C)=CCC/C(C)=C/C=C\C(C)=C/C=C/C(C)=C/C=C/C=C(C)/C=C/C=C(C)\C=C/C=C(\C)CCC=C(C)C
- H2 (MNXM1108018; chebi:18276), H2, charge 0, SMILES [H][H]
- 9,9'-di-cis-zeta-carotene (MNXM2796; chebi:48716), C40H60, charge 0, SMILES CC(C)=CCC/C(C)=C/CC/C(C)=C\C=C\C(C)=C\C=C\C=C(C)\C=C\C=C(\C)CC/C=C(\C)CCC=C(C)C
EC numbers: 1.14.99.30 (Transferred entry: 1.3.5.6)

The same reaction in each source database:
- ModelSEED rxn07342: 9,9'-Di-cis-zeta-carotene = 2 H2 + 7,9,7',9'-Tetra-cis-lycopene
